PGK2 (Homo sapiens): relations recorded in Recon X
The pairs below are inferred automatically from reactions and complexes. Any citations are for those, not for the pair itself.

PGK2 catalyses a step that follows the step catalysed by ACOT2 [PMID 216417, 2537226, 6252205, 16753811]; ACOT4 [PMID 216417, 2537226, 6252205, 16753811]; ACOT7 [PMID 216417, 2537226, 6252205, 16753811]; BAAT [PMID 216417, 2537226, 6252205, 16753811]; BPGM [PMID 254224, 3453121, 15949708, 17052986, 21045285, 28245076 and 1 more]; EGFL8 [PMID 216417, 2537226, 6252205, 16753811]; ESPN [PMID 216417, 2537226, 6252205, 16753811]; GAPDH [PMID 183598, 1278465, 2793178, 3170585, 3453121, 5009693 and 6 more]; GAPDHS [PMID 183598, 1278465, 2793178, 3170585, 3453121, 5009693 and 7 more]; PGAM1 [PMID 254224, 2543188, 3453121, 15949708, 17052986, 28245076 and 1 more]; PPT1 [PMID 216417, 2537226, 6252205, 16753811]; PPT2 [PMID 216417, 2537226, 6252205, 16753811].
PGK2 catalyses a step that precedes the step catalysed by BPGM [PMID 254224, 3453121, 8440681, 15949708, 17052986, 21045285 and 2 more]; GAPDH [PMID 3170585, 3453121, 10714828]; GAPDHS [PMID 3453121, 10714828, 21269272]; PGAM1 [PMID 254224, 1278465, 2543188, 2846554, 3453121, 4827367 and 9 more]; PHGDH [PMID 1278465, 3453121, 5009693, 6771269, 7391027, 10713460 and 2 more].
PGK2 controls consumption of 3-phosphonato-D-glycerate(3-) [PMID 3453121]; 3-phosphonato-D-glyceroyl phosphate(4-) [PMID 1278465, 3453121, 5009693, 6771269, 7391027].
PGK2 controls production of 3-phosphonato-D-glycerate(3-) [PMID 1278465, 3453121, 5009693, 6771269, 7391027]; 3-phosphonato-D-glyceroyl phosphate(4-) [PMID 3453121].